Reaction: GTP + Nicotinamide nucleotide <-> Diphosphate + NGD+ (SABIO-RK)

Homo sapiens: nicotinamide-nucleotide adenylyltransferase (EC 2.7.7.1), NMNAT3 (Q96T66). Source: Initial-rate kinetics of human NMN-adenylyltransferases: substrate and metal ion specificity, inhibition by products and multisubstrate analogues, and isozyme contributions to NAD+ biosynthesis (PMID 17402747).
  GTP + Nicotinamide nucleotide => NGD+ + Diphosphate; tissue MCF-7 cell; rate law Michaelis-Menten; recombinant; pH 7.5, 30 °C; concentration(unknown compound) 2e-06 to 0.02 mg/ml, Km(GTP) 0.000276 ± 7.9e-05 M, kcat 0.34 ± 0.04 s^-1